ESA1
Saccharomyces cerevisiae, iPTMnet

Note: the organism is that of the substrates

Substrates (acetylation sites) (2):
- ESA1 (NuA4 histone acetyltransferase complex catalytic subunit ESA1): K262 (UniProt); PMID 22020126
- ATG3 (Atg3p): K19 (UniProt); K48 (UniProt); PMID 22539722
